Candidate Homo sapiens genes, from OCR of the figure and alias matching: C4A, CR1, CD59, C5
Candidate Mus musculus genes, from OCR of the figure and alias matching: C4a, C4bp, C3, ba

Caption: The complement system. The classical pathway is activated by antigen-antibody complex and the alternative and lectin pathways by microbial surfaces. Activation of these pathways results in the generation of the key enzymes C3 and C5 convertases, which in turn results in the release of C3a, C4a, and C5a anaphylatoxins (inflammatory response) and C3b (opsonization of target cells) and the generation of the membrane attack complex in the target cell (lysis). The different steps of the cascade where some of the complement regulatory proteins inhibit complement activation are shown. MBL = mannose-binding lectin; MASP = MBL-associated serine protease; C4bp = C4-binding protein, CR1; DAF = decay-accelerating factor; MCP = membrane cofactor protein. Adapted from Makrides.
Paper: Development of complement therapeutics for inhibition of immune-mediated red cell destruction. Karina Yazdanbakhsh. Transfusion. ;45(2 Suppl):122S-129S. PMC4797633, F1
Pathway figure: Complement system
